Type: protein
Organism: Homo sapiens

Curated causal relations that act on it:
- AMPK (complex: PRKAB2, PRKAG1, PRKAA2, PRKAA1, PRKAG3, PRKAG2, PRKAB1) stabilizes [this protein] by phosphorylation at Ser793 (SSLRPARsVPSIAAA).
  Evidence (PMID 25373897; Homo sapiens, HEK-293 cell): we show that AMPK directly phosphorylates S793 of [this protein]. AMPK activation stabilizes and increases [this protein] steady-state protein levels, contributing to YAP inhibition.
- HECW2 (E3 ubiquitin-protein ligase HECW2) up-regulates the activity of [this protein] by ubiquitination.
  Evidence (PMID 27498087; Homo sapiens): These results clearly indicate that HECW2 ubiquitinates [this protein] with K63-linked polyubiquitin chains. Unlike NEDD4.2, HECW2 targeted [this protein] and promoted its stability.

Regulated entity: AMOTL1
Identifier: Q8IY63
Protein name: Angiomotin-like protein 1